Relations of Homo sapiens RPL41 in Comparative Toxicogenomics Database, through Pathway Commons
This database curates links between chemicals and genes. Its gene-to-gene pairs are inferred by rule, often only because both genes are linked to the same chemical, so the cited papers may not show a direct effect.

RPL41 has its state changed by AQP7 [PMID 11972053, 32406909]; AQP9 [PMID 11972053, 19341753, 32406909]; AS3MT [PMID 28537708, 32406909]; CTSL [PMID 23968587, 32406909]; GSTO1 [PMID 16930657, 32406909]; OGA; PNP [PMID 12928150, 19248796, 32406909]; SLCO1B1 [PMID 16479312, 32406909].
RPL41 is affected by 17beta-estradiol [PMID 11179685, 23019147]; 2,3,7,8-tetrachlorodibenzodioxine [PMID 11179685]; 3,3'-diindolylmethane [PMID 11179685]; Arsenic [PMID 25304211]; CGP 52608 [PMID 28238834]; Delta(9)-tetrahydrocannabinol [PMID 32103029]; Lactic Acid [PMID 30851411]; Resveratrol [PMID 23557933]; aflatoxin B1 [PMID 27153756]; arsenite(3-) [PMID 32406909]; bisphenol A [PMID 30903817]; chloropicrin [PMID 26352163]; cisplatin [PMID 27392435]; copper(II) sulfate [PMID 19549813]; dicrotophos [PMID 28302478]; enzyme inhibitor [PMID 23301498]; hydralazine [PMID 17183730]; potassium dichromate [PMID 11678601]; tris(2-butoxyethyl) phosphate [PMID 29024780]; valproic acid [PMID 17183730, 29154799].
RPL41 is in a complex with G3BP1; RORA.